DTMP biosynthesis via salvage pathway in Aliivibrio salmonicida (strain LFI1238) (Vibrio salmonicida (strain LFI1238))

Class: Pyrimidine metabolism

Sub-pathway: dTMP from thymine
Step 1 of 2: Thymidine phosphorylase, gene deoA (VSAL_I0620), UniProt B6ENG4, EC 2.4.2.4
  thymidine + phosphate = 2-deoxy-alpha-D-ribose 1-phosphate + thymine [RHEA:16037]
  Function: The enzymes which catalyze the reversible phosphorolysis of pyrimidine nucleosides are involved in the degradation of these compounds and in their utilization as carbon and energy sources, or in the rescue of pyrimidine bases for nucleotide synthesis.
  Evidence for the pathway: by sequence model
